D-xylulose reductase
Rhea reaction RHEA:20433

Enzyme classification: EC 1.1.1.9, D-xylulose reductase
Equation: xylitol + NAD(+) = D-xylulose + NADH + H(+)
Left side:
- xylitol: CHEBI:17151; formula C5H12O5, charge 0; SMILES OC[C@@H](O)[C@H](O)[C@@H](O)CO
- NAD(+) [NAD(1−)]: CHEBI:57540; formula C21H26N7O14P2, charge -1; SMILES NC(=O)c1ccc[n+]([C@@H]2O[C@H](COP(=O)([O-])OP(=O)([O-])OC[C@H]3O[C@@H](n4cnc5c(N)ncnc54)[C@H](O)[C@@H]3O)[C@@H](O)[C@H]2O)c1
Right side:
- D-xylulose: CHEBI:17140; formula C5H10O5, charge 0; SMILES O=C(CO)[C@@H](O)[C@H](O)CO
- NADH [NADH(2−)]: CHEBI:57945; formula C21H27N7O14P2, charge -2; SMILES NC(=O)C1=CN([C@@H]2O[C@H](COP(=O)([O-])OP(=O)([O-])OC[C@H]3O[C@@H](n4cnc5c(N)ncnc54)[C@H](O)[C@@H]3O)[C@@H](O)[C@H]2O)C=CC1
- H(+) [hydron]: CHEBI:15378; formula H, charge 1; SMILES [H+]
Reaction SMILES (left to right): OC[C@@H](O)[C@H](O)[C@@H](O)CO.NC(=O)C1=CC=C[N+]([C@@H]2O[C@H](COP(=O)([O-])OP(=O)([O-])OC[C@H]3O[C@@H](N4C=NC5=C4N=CN=C5N)[C@H](O)[C@@H]3O)[C@@H](O)[C@H]2O)=C1>>O=C(CO)[C@@H](O)[C@H](O)CO.NC(=O)C1=CN([C@@H]2O[C@H](COP(=O)([O-])OP(=O)([O-])OC[C@H]3O[C@@H](N4C=NC5=C4N=CN=C5N)[C@H](O)[C@@H]3O)[C@@H](O)[C@H]2O)C=CC1.[H+]
Status: approved, chemically balanced.
Gene Ontology function: GO:0046526 D-xylulose reductase activity
Cross-references: Reactome R-HSA-5662471.3; MetaCyc D-XYLULOSE-REDUCTASE-RXN; KEGG R01896
Specific form of: a secondary alcohol + NAD(+) = a ketone + NADH + H(+) (RHEA:10740)

Enzymes curated in Swiss-Prot (31 proteins, 28 organisms):
- Arabidopsis thaliana (Mouse-ear cress): SDH, Sorbitol dehydrogenase (Q9FJ95; experimental; PMID:23498864)
- Aspergillus oryzae (strain ATCC 42149 / RIB 40) (Yellow koji mold): xdhA, D-xylulose reductase A (Q86ZV0; physiological direction left-to-right; experimental; PMID:16233653)
- Bacillus subtilis (strain 168): gutB, Sorbitol dehydrogenase (Q06004; experimental; PMID:1460002)
- Bos taurus (Bovine): SORD, Sorbitol dehydrogenase (Q58D31; experimental; PMID:9143345)
- Homo sapiens (Human): SORD, Sorbitol dehydrogenase (Q00796; experimental; PMID:3365415)
- Ovis aries (Sheep): SORD, Sorbitol dehydrogenase (P07846; experimental; PMID:1459146)
- Saccharomyces cerevisiae (strain ATCC 204508 / S288c) (Baker's yeast): SOR1, Sorbitol dehydrogenase 1 (P35497; experimental; PMID:8125328); SOR2, Sorbitol dehydrogenase 2 (Q07786; by similarity); XYL2, D-xylulose reductase (Q07993; experimental; PMID:10486580)
- Agrobacterium fabrum (strain C58 / ATCC 33970) (Agrobacterium tumefaciens (strain C58)): Atu4318, Putative D-xylulose reductase (Q8U7Y1)
- Arthroderma otae (strain ATCC MYA-4605 / CBS 113480) (Microsporum canis): xdhA, Probable D-xylulose reductase A (C5FTT1)
- Aspergillus clavatus (strain ATCC 1007 / CBS 513.65 / DSM 816 / NCTC 3887 / NRRL 1 / QM 1276 / 107): xdhA, Probable D-xylulose reductase A (A1CFY8)
- Aspergillus fischeri (strain ATCC 1020 / DSM 3700 / CBS 544.65 / FGSC A1164 / JCM 1740 / NRRL 181 / WB 181) (Neosartorya fischeri): xdhA, Probable D-xylulose reductase A (A1D9C9)
- Aspergillus fumigatus (strain ATCC MYA-4609 / CBS 101355 / FGSC A1100 / Af293) (Neosartorya fumigata): xdhA, Probable D-xylulose reductase A (Q4WAU7)
- Aspergillus fumigatus (strain CBS 144.89 / FGSC A1163 / CEA10) (Neosartorya fumigata): xdhA, Probable D-xylulose reductase A (B0YC65)
- Aspergillus nidulans (strain FGSC A4 / ATCC 38163 / CBS 112.46 / NRRL 194 / M139) (Emericella nidulans): xdhA, Probable D-xylulose reductase A (Q5ARL6)
- Aspergillus niger: xdhA, D-xylulose reductase A (Q5GN51)
- Aspergillus niger (strain ATCC MYA-4892 / CBS 513.88 / FGSC A1513): xdhA, Probable D-xylulose reductase A (A2QY54)
- Aspergillus terreus (strain NIH 2624 / FGSC A1156): xdhA, Probable D-xylulose reductase A (Q0CWQ2)
- Bombyx mori (Silk moth): SDH, Sorbitol dehydrogenase (Q02912; by similarity)
- Halalkalibacterium halodurans (strain ATCC BAA-125 / DSM 18197 / FERM 7344 / JCM 9153 / C-125) (Bacillus halodurans): gutB, Sorbitol dehydrogenase (Q9Z9U1; by similarity)
- Macaca fascicularis (Crab-eating macaque) (Cynomolgus monkey): SORD, Sorbitol dehydrogenase (Q4R639; by similarity)
- Mesorhizobium japonicum (strain LMG 29417 / CECT 9101 / MAFF 303099) (Mesorhizobium loti (strain MAFF 303099)): mlr4915, Putative D-xylulose reductase (Q98D10)
- Morganella morganii (Proteus morganii): D-xylulose reductase (Q59545)
- Mus musculus (Mouse): Sord, Sorbitol dehydrogenase (Q64442; by similarity)
- Pongo abelii (Sumatran orangutan) (Pongo pygmaeus abelii): SORD, Sorbitol dehydrogenase (Q5R5F3; by similarity)
- Rattus norvegicus (Rat): Sord, Sorbitol dehydrogenase (P27867; by similarity)
- Rhizobium meliloti (strain 1021) (Ensifer meliloti) (Sinorhizobium meliloti): R02526, Putative D-xylulose reductase (Q92MT4)
- Scheffersomyces stipitis (strain ATCC 58785 / CBS 6054 / NBRC 10063 / NRRL Y-11545) (Yeast) (Pichia stipitis): XYL2, D-xylulose reductase (P22144)
- Sus scrofa (Pig): D-xylulose reductase (P83049); SORD, Sorbitol dehydrogenase (Q29318; by similarity)

Literature: PMID:17216457
